isobutyl-4-hydroxybenzoate
Mus musculus, Comparative Toxicogenomics Database, MeSH C045922

Isobutyl-4-hydroxybenzoate results in increased expression of protein:
- Stmn1 (PMID 20025956)
